MIR4800 (Homo sapiens): relations recorded in Comparative Toxicogenomics Database

MIR4800 is affected by decabromodiphenyl ether [PMID 34166751]; sodium arsenite [PMID 28972549, 29207610]; toluene [PMID 28245982].